HRG: innate immunity interactions
Curated in InnateDB. Organism: Homo sapiens.

- Complex of 103 interactors (physical association). anti bait coimmunoprecipitation, peripheral blood, PMID 22278372
- FGG physically interacts with HRG (physical interaction). surface plasmon resonance, PMID 21757718
- HRG interacts with RCHY1 (physical association). coimmunoprecipitation, epithelial cell, embryonic kidney cell line, PMID 21988832